Skeletal effects of 1,25(OH)2D3signaling
Vitamin D: Metabolism, Molecular Mechanism of Action, and Pleiotropic Effects. Sylvia Christakos, et al. Physiol Rev. 2016 Jan;96(1):365-408. PMC4839493, Figure 6

Skeletal effects of 1,25(OH)2D3signaling. During a negative calcium balance, when VDR action in the intestine is impaired or dietary calcium intake is low, intestinal calcium absorption is decreased. Normal serum calcium levels can however be maintained by increased 1,25(OH)2D3 and PTH levels, which will increase bone resorption and reduce bone matrix mineralization. During a normal or positive calcium balance, normal serum 1,25(OH)2D3 levels promote intestinal calcium absorption. This pathway will deliver sufficient calcium for adequate bone matrix mineralization. VDR signaling in osteoprogenitors increases RANKL expression and stimulates osteoclastogenesis, whereas VDR action in mature osteoblasts has anticatabolic actions, by decreasing RANKL expression, and anabolic effects by stimulating LRP-5 signaling.

Text mining of the figure suggests these Homo sapiens genes: PTH, VDR, TNFSF11
